GPRC5A: pathway-derived functional interactions
Reactome functional interaction network. Organism: Homo sapiens.

- GPRC5A is acted on by [expression control] NR3C1.